# MLXIPL
Type: protein
Organism: Homo sapiens
Identifier: Q9NP71
Protein name: Carbohydrate-responsive element-binding protein

Targets:
- MLXIPL increases the expression of ACACA by transcriptional regulation. PMID 15496471
- MLXIPL increases the expression of ELOVL6 by transcriptional regulation. PMID 27524233
- MLXIPL increases the expression of FAS by transcriptional regulation. PMID 15496471